Ligand: [D-Tyr6,Apa-4Cl11,Phe13,Nle14]bombesin-(6-14)
Type: peptide

Targets:
1. BB3 receptor [BRS3] (agonist, full agonist; pIC50 7.4-8.8; human; PMID 20438784, 18006692)
2. BB3 receptor [BRS3] (agonist, full agonist, selective; pKi 8.1; human; PMID 15102928)